CSN1/CSN2 Mutants in Flavonoid Metabolism on Rice (Oryza sativa L.)
Effects of CSN1/CSN2 Mutants in Flavonoid Metabolism on Rice (Oryza sativa L.). Xinhai Yu, et al. Int J Mol Sci. 2025 Mar;26(6). PMC11943405, F7

Presumed effects of OsCSN1/OsCSN2 on flavonoid metabolic pathway

Candidate Homo sapiens genes, from OCR of the figure and alias matching: LYST, CSN2, COPS2, COPS7A, CSN1S1, GPS1, COPS4, CSN3, COPS3, COPS6
